MNXR203492: reaction in the MetaNetX namespace

Reaction: acetyl-CoA + L-Leucyl-tRNA(Leu) = N-acetyl-L-leucyl-tRNA(Leu) + CoA
Not balanced or not checked.
Compounds:
- acetyl-CoA (MNXM1104266; chebi:57288), C23H34N7O17P3S, charge -4, SMILES CC(=O)SCCNC(=O)CCNC(=O)[C@H](O)C(C)(C)COP(=O)([O-])OP(=O)([O-])OC[C@H]1O[C@@H](N2C=NC3=C2N=CN=C3N)[C@H](O)[C@@H]1OP(=O)([O-])[O-]
- L-Leucyl-tRNA(Leu) (MNXM739505; biggM:leutrna), C16H24N6O4*, charge 1, SMILES [*]CC1OC(N2C=NC3=C2N=CN=C3N)C(OC(=O)C([NH3+])CC(C)C)C1O
- N-acetyl-L-leucyl-tRNA(Leu) (MNXM1563485; rheaG:19802)
- CoA (MNXM727276; chebi:57287), C21H32N7O16P3S, charge -4, SMILES CC(C)(COP(=O)([O-])OP(=O)([O-])OC[C@H]1O[C@@H](N2C=NC3=C2N=CN=C3N)[C@H](O)[C@@H]1OP(=O)([O-])[O-])[C@@H](O)C(=O)NCCC(=O)NCCS

The same reaction in each source database:
- Rhea 82051: L-leucyl-tRNA(Leu) + acetyl-CoA = N-acetyl-L-leucyl-tRNA(Leu) + CoA + H(+)
